Reaction: maleylacetate + 2 H(+) = benzene-1,2,4-triol + O2
Mass and charge balanced.

The same reaction in each source database:
- KEGG: Benzene-1,2,4-triol + Oxygen <=> 2-Maleylacetate
- MetaCyc: hydroxyquinol + dioxygen => 2 H+ + 2-maleylacetate
- Rhea: benzene-1,2,4-triol + O2 = maleylacetate + 2 H(+)
- SABIO-RK: O2 + Benzene-1,2,4-triol = 2-Maleylacetate

Names: benzene-1,2,4-triol:oxygen 1,2-oxidoreductase (decyclizing); 4-hydroxycatechol 1,2-dioxygenase; hydroxyquinol 1,2-dioxygenase
EC numbers: 1.13.11.37 (hydroxyquinol 1,2-dioxygenase)
Source identifiers: KEGG R03891, MetaCyc RXN-10137, Rhea 35595, SABIO-RK 3637
MetaNetX MNXR195739
